# Hydroxylamine
KEGG compound C00192
Also called: NH2OH

Properties:
* Formula: NH3O
* Exact mass: 33.0215
* Mol weight: 33.03

Reactions:
* 2 Hydroxylamine + 2 NAD+ <=> Hyponitrite + 2 NADH + 2 H+ (R00023, EC 1.7.1.5)
* Ammonia + NAD+ + H2O <=> Hydroxylamine + NADH + H+ (R00143, EC 1.7.1.10, 1.7.99.1)
* Ammonia + Oxygen + Ubiquinol <=> Hydroxylamine + H2O + Ubiquinone (R00148, EC 1.14.99.39)
* Acceptor + Ammonia + H2O + 2 Orthophosphate + 2 ADP <=> Hydroxylamine + Reduced acceptor + 2 ATP + 2 H2O (R00283, EC 1.3.7.8, 1.3.99.15)
* Acceptor + Ammonia + H2O <=> Hydroxylamine + Reduced acceptor (R00284, EC 1.7.99.1)
* Nitrite + H2O <=> Hydroxylamine + Oxygen (R00793)
* L-Asparagine + Hydroxylamine <=> Ammonia + beta-L-Aspartylhydroxamate (R01485, EC 2.3.2.7)
* Hydroxylamine + 2 Ubiquinone + H2O <=> Nitrite + 2 Ubiquinol (R08757)
* Ammonia + Reduced acceptor + Oxygen <=> Hydroxylamine + Acceptor + H2O (R09519, EC 1.14.99.39)
* Hydroxylamine + H2O + 4 Ferricytochrome c <=> Nitrite + 4 Ferrocytochrome c + 5 H+ (R10164, EC 1.7.2.6)
* Hydroxylamine + 3 Ferricytochrome c <=> Nitric oxide + 3 Ferrocytochrome c + 3 H+ (R10165, EC 1.7.2.9)
* Hydroxylamine + Oxygen <=> Nitrite + H2O + H+ (R10230, EC 1.7.3.6)
* Hydroxylamine + 2 Ferricytochrome c <=> Nitroxyl + 2 Ferrocytochrome c + 2 H+ (R10913, EC 1.7.3.6)

Pathways:
* Nitrogen metabolism (map00910)
* Metabolic pathways (map01100)
* Microbial metabolism in diverse environments (map01120)
* Nitrogen cycle (map01310)

Modules:
* Nitrification, ammonia => nitrite (M00528)
* Complete nitrification, comammox, ammonia => nitrite => nitrate (M00804)

Cross-references:
* CAS: 7803-49-8
* PubChem: 3492
* ChEBI: 15429
* PDB-CCD: HOA[PDBj]
* J-GLOBAL: J941E
